Organism: Escherichia coli
Category: Protein

Description
The xylose transport operon is a polycistronic operon consisting of xylfF, xylG, xylH and xylR. This operon is regulated by CRP-cAMP DNA-binding transcriptional dual regulator binding to a -180.5 site to activate transcription. Other methods of activating transcription include the xylR-xylose DNA binding transcriptional activator binding either to -61.5 or -40.5. The methods of repression of the operon are regulated by Fis DNA-binding transcriptional dual regulator which binds either to -82, -75 or 22

Reactions and transport
1. 2 DNA-binding protein Fis (fis) => 2 DNA-binding protein Fis (fis) (the change is not specified)

Proteins
DNA-binding protein Fis (fis, P0A6R3)

Pathway: Operon: Xylose Transport Inactivation (SMP0002230, PW002298)